# FOXO
Type: protein family
Organism: Homo sapiens
Identifier: SIGNOR-PF27
Members: FOXO6, FOXO3, FOXO4, FOXO1

Curated causal relations that act on it:
- HDAC1 (Histone deacetylase 1) up-regulates the activity of FOXO (protein family) by deacetylation.
  Evidence (PMID 24463822; Mus musculus, muscle): Through the use of various pharmacological inhibitors to block HDAC activity, we demonstrate that class I HDACs are key regulators of FoxO and the muscle-atrophy program during both nutrient deprivation and skeletal muscle disuse.
- SIRT1 (NAD-dependent protein deacetylase sirtuin-1) up-regulates FOXO (protein family) by deacetylation.
  Evidence (PMID 15126506; Homo sapiens): Deacetylation of foxos involves binding of the nad-dependent deacetylase hsir2(sirt1). Accordingly, hsir2(sirt1)-mediated deacetylation precludes foxo inhibition through acetylation and thereby prolongs foxo-dependent transcription of stress-regulating genes.
- SIRT1 (NAD-dependent protein deacetylase sirtuin-1) up-regulates the activity of FOXO (protein family) by deacetylation.
  Evidence (PMID 14976264; Homo sapiens, HEK-293 cell): Sirt1 increased foxo3's ability to induce cell cycle arrest and resistance to oxidative stress
- DUSP6 (Dual specificity protein phosphatase 6) up-regulates FOXO (protein family) by dephosphorylation.
  Evidence (PMID 22521266; Homo sapiens): Phosphorylated foxo1 is inactive and retained in the cytosol. Mkp-3 mediated dephosphorylation activates foxo1 and subsequentially promotes its nuclear translocation and binding to the promoters of gluconeogenic genes, such as phosphoenolpyruvate carboxykinase (pepck) and glucose-6-phosphatase (g6pase).
- PPP2CA (Serine/threonine-protein phosphatase 2A catalytic subunit alpha isoform) up-regulates FOXO (protein family) by dephosphorylation at Ser253 (APRRRAVsMDNSNKY), Thr32 (QSRPRSCtWPLQRPE).
  Evidence (PMID 18593906; Homo sapiens): Pp2a-mediated dephosphorylation of t32/s253 is required for dissociation of 14-3-3, nuclear translocation, and transcriptional activation of foxo3a.
  Evidence (PMID 20110348; Homo sapiens): Protein phosphatase 2a reactivates foxo3a through a dynamic interplay with 14-3-3 and aktpp2a-mediated dephosphorylation of t32/s253 is required for dissociation of 14-3-3, nuclear translocation, and transcriptional activation of foxo3a.
- AMPK (complex: PRKAB2, PRKAG1, PRKAA2, PRKAA1, PRKAG3, PRKAG2, PRKAB1) up-regulates the activity of FOXO (protein family) by phosphorylation at Thr179 (SSPDKRLtLSQIYEW), Ser588 (QTLSDSLsGSSLYST), Ser413 (GLMQRSSsFPYTTKG), Ser626 (SLECDMEsIIRSELM), Ser399 (DNITLPPsQPSPTGG), Ser555 (RALSNSVsNMGLSES).
  Evidence (PMID 17711846; Homo sapiens, HEK-293 cell): Phosphorylation by AMPK leads to the activtion of FOXO3 transcriptional activity without affecting FOXO3 subcellular localization.
  Evidence (PMID 17900900; Homo sapiens): The energy sensor amp-activated protein kinase (ampk) has been shown to directly phosphorylate foxo factors at six regulatory sites that are distinct from the akt.
- AMPK (complex: PRKAB2, PRKAG1, PRKAA2, PRKAA1, PRKAG3, PRKAG2, PRKAB1) up-regulates FOXO (protein family) by phosphorylation.
  Evidence (PMID 17900900; Homo sapiens): The energy sensor amp-activated protein kinase (ampk) has been shown to directly phosphorylate foxo factors at six regulatory sites that are distinct from the akt phosphorylation sites, resulting in foxo activation
- JNK (protein family: MAPK8, MAPK9, MAPK10) up-regulates FOXO (protein family) by phosphorylation at Thr227 (PAPPEGAtPTSPVGH), Thr451 (PIPKALGtPVLTPPT), Thr455 (ALGTPVLtPPTEAAS), Ser230 (PEGATPTsPVGHFAK).
  Evidence (PMID 20959475; Homo sapiens, melanoma cell, skin): Braf(v600e) signaling through mitogen-activated protein kinase/extracellular signal-regulated kinase kinase resulted in increased reactive oxygen species levels and c-jun nh(2) terminal kinase-mediated activation of foxo4 via its phosphorylation on thr(223), ser(226), thr(447), and thr(451).
- MAPK14 (Mitogen-activated protein kinase 14) up-regulates FOXO (protein family) by phosphorylation at Ser7 (sPAPLSPL).
  Evidence (PMID 22128155; Homo sapiens, breast cancer cell): Ogether, our results suggest that p38 phosphorylation of foxo3a on ser-7 is essential for its nuclear relocalization in response to doxorubicin
- MAPK8 (Mitogen-activated protein kinase 8) up-regulates FOXO (protein family) by phosphorylation at Thr455 (ALGTPVLtPPTEAAS), Thr451 (PIPKALGtPVLTPPT).
  Evidence (PMID 15538382; Homo sapiens): Upon treatment of cells with h2o2, the small gtpase ral is activated and this results in a jnk-dependent phosphorylation of foxo4 on threonine 447 and threonine 451. This ral-mediated, jnk-dependent phosphorylation is involved in the nuclear translocation and transcriptional activation of foxo4 after h2o2 treatment.
- PRKAA1 (5'-AMP-activated protein kinase catalytic subunit alpha-1) up-regulates the activity of FOXO (protein family) by phosphorylation at Ser555 (RALSNSVsNMGLSES), Ser399 (DNITLPPsQPSPTGG), Thr179 (SSPDKRLtLSQIYEW), Ser626 (SLECDMEsIIRSELM), Ser588 (QTLSDSLsGSSLYST), Ser413 (GLMQRSSsFPYTTKG); acting in AMPK.
  Evidence (PMID 17711846; Homo sapiens): Phosphorylation by AMPK leads to the activtion of FOXO3 transcriptional activity without affecting FOXO3 subcellular localization.
  Evidence (PMID 17900900; Caenorhabditis elegans): The energy sensor amp-activated protein kinase (ampk) has been shown to directly phosphorylate foxo factors at six regulatory sites that are distinct from the akt.
- PRKAA1 (5'-AMP-activated protein kinase catalytic subunit alpha-1) up-regulates FOXO (protein family) by phosphorylation; acting in AMPK.
  Evidence (PMID 17900900; Homo sapiens): The energy sensor amp-activated protein kinase (ampk) has been shown to directly phosphorylate foxo factors at six regulatory sites that are distinct from the akt phosphorylation sites, resulting in foxo activation
- RALA (Ras-related protein Ral-A) up-regulates the activity of FOXO (protein family) by phosphorylation at Thr455 (ALGTPVLtPPTEAAS), Thr451 (PIPKALGtPVLTPPT).
  Evidence (PMID 11689711; Mus musculus, NIH-3T3 cell): We conclude that Ral-mediated phosphorylation of threonines 447 and 451 is required for proper activity of AFX-WT.
- STK4 (Serine/threonine-protein kinase 4) up-regulates FOXO (protein family) by phosphorylation at Ser209 (SSAGWKNsIRHNLSL), Ser212 (SSAGWKNsIRHNLSL).
  Evidence (PMID 18394876; Homo sapiens): Bonni and coworkers demonstrated that mst1 can phosphorylate foxo3 (and subsequently, foxo1) principally ser207 (ser212 in foxo1), a conserved site in the forkhead domain. This phosphorylation interdicts 14-3-3 binding, promotes foxo nuclear residence and transcriptional activity.
  Evidence (PMID 18394876; Homo sapiens): The other major signaling modules that directly regulate the activity of the foxo factors include the stress-activated jun-n-terminal kinase (jnk), the mammalian ortholog of the ste20-like protein kinase (mst1), and the deacetylase sirt1
  Evidence (PMID 18394876; Homo sapiens): Bonni and coworkers demonstrated that mst1 can phosphorylate foxo3 (and subsequently, foxo1) principally ser207 (ser212 in foxo1), a conserved site in the forkhead domain. This phosphorylation interdicts 14-3-3 binding, promotes foxo nuclear residence and transcriptional activity. The other major signaling modules that directly regulate the activity of the foxo factors include the stress-activated jun-n-terminal kinase (jnk), the mammalian ortholog of the ste20-like protein kinase (mst1), and the deacetylase sirt1.
  Evidence (PMID 22898666; Homo sapiens, T-lymphocyte, skin): Bonni and coworkers demonstrated that mst1 can phosphorylate foxo3 (and subsequently, foxo1) principally ser207 (ser212 in foxo1), a conserved site in the forkhead domain. This phosphorylation interdicts 14-3-3 binding, promotes foxo nuclear residence and transcriptional activity.
  Evidence (PMID 22898666; Homo sapiens, T-lymphocyte, skin): Bonni and coworkers demonstrated that mst1 can phosphorylate foxo3 (and subsequently, foxo1) principally ser207 (ser212 in foxo1), a conserved site in the forkhead domain. This phosphorylation interdicts 14-3-3 binding, promotes foxo nuclear residence and transcriptional activity. The other major signaling modules that directly regulate the activity of the foxo factors include the stress-activated jun-n-terminal kinase (jnk), the mammalian ortholog of the ste20-like protein kinase (mst1), and the deacetylase sirt1.
- SETD2 (Histone-lysine N-methyltransferase SETD2) increases the expression of FOXO (protein family) by transcriptional regulation (indirect).
  Evidence (PMID 18158893; Homo sapiens, breast cancer cell): In response to hypoxia, foxo3a transcript levels accumulate in an hif1-dependent way, resulting in enhanced foxo3a activity.
- TEAD1 (Transcriptional enhancer factor TEF-1) increases the expression of FOXO (protein family) by transcriptional regulation (indirect).
  Evidence (PMID 21211055; Homo sapiens): Tead1 can regulate transcription of the foxo3a gene through the binding to the m-cat element, demonstrated with independent chip-pcr analysis, emsa and luciferase reporter system assay. The over-expression and inhibition analysis suggest that foxo3a was positively regulated by tead1.
- INS (Insulin) down-regulates the activity of FOXO (protein family) (indirect).
  Evidence (PMID 10358076; Homo sapiens): Insulin disrupts irs-dependent transactivation by fkhr, and phosphorylation of ser-256 by pkb is necessary and sufficient to mediate this effect.
- PPARGC1A (Peroxisome proliferator-activated receptor gamma coactivator 1-alpha) down-regulates FOXO (protein family) (indirect).
  Evidence (PMID 19491292; Homo sapiens): Nuclear pgc-1alpha and foxo3a respond in a reciprocal manner following aicar treatment.
- SIRT1 (NAD-dependent protein deacetylase sirtuin-1) down-regulates the activity of FOXO (protein family) (indirect).
  Evidence (PMID 14976264; Homo sapiens, HEK-293 cell): Sirt1 inhibited foxo3's ability to induce cell death.
- SIRT1 (NAD-dependent protein deacetylase sirtuin-1) down-regulates FOXO (protein family) (indirect).
  Evidence (PMID 24003218; Mus musculus, skeletal muscle): SIRT1 overexpression reduces muscle wasting by blocking the activation of FoxO1 and 3
- 14-3-3 (protein family: YWHAQ, YWHAB, SFN, YWHAG, YWHAE, YWHAZ, YWHAH) down-regulates FOXO (protein family) by binding.
  Evidence (PMID 19188143; Homo sapiens, breast cancer cell, prostate gland cancer cell, leukemia cell, glioblastoma cell): In this study, we demonstrate that akt also regulates the activity of fkhrl1, a member of the forkhead family of transcription factors. In the presence of survival factors, akt phosphorylates fkhrl1, leading to fkhrl1's association with 14-3-3 proteins and fkhrl1's retention in the cytoplasm. Akt-dependent phosphorylation of foxo3a (thr32, ser253, and ser315 for human foxo3) enhances foxo3a/14?3?3 Interaction and promotes foxo3a nuclear export to the cytoplasm, resulting in the repression of foxo3a transcriptional function
  Evidence (PMID 1010227; Homo sapiens, prostate gland cancer cell): Progressive increase in akt activation during prostate cancer progression led to increase phosphorylation of foxo3a and binding with 14-3-3, which potentially affected its transcriptional activity in age-specific manner.
- CREB1 (Cyclic AMP-responsive element-binding protein 1) down-regulates the activity of FOXO (protein family) by binding.
  Evidence (PMID 15126506; Homo sapiens): We provide evidence that the acetyltransferase creb-binding protein (cbp) binds foxo resulting in acetylation of foxo. This acetylation inhibits foxo transcriptional activity
- SIRT1 (NAD-dependent protein deacetylase sirtuin-1) destabilizes FOXO (protein family) by binding.
  Evidence (PMID 24003218; Mus musculus, skeletal muscle): SIRT1 overexpression reduces muscle wasting by blocking the activation of FoxO1 and 3
- AKT (protein family: AKT1, AKT2, AKT3) down-regulates FOXO (protein family) by phosphorylation at Thr32 (QSRPRSCtWPLPRPE), Ser262 (TFRPRSSsNASSVST), Ser256 (SPRRRAAsMDNNSKF), Thr24 (LPRPRSCtWPLPRPE), Ser319 (TFRPRTSsNASTISG), Ser197 (APRRRAAsMDSSSKL).
  Evidence (PMID 16272144; Homo sapiens): Foxo4 transcription factor, also referred to afx, contains three putative phosphorylation motif sites for protein kinase b (pkb), thr32, ser197, and ser262, and it is proposed that phosphorylated foxo4 stays in the cytosol and is imported to the nucleus through dephosphorylation to induce target gene expression
  Evidence (PMID 18394876; Homo sapiens): The phosphorylation of the two remaining akt-dependent sites inhibits foxo6 transcriptional activity
  Evidence (PMID 10377430; in vitro, CV-1 cell): Here we show that the activation of phosphatidylinositol 3 (PI3) kinase by extracellular growth factors induces phosphorylation, nuclear export, and transcriptional inactivation of FKHR1, a member of the FKHR subclass of the forkhead family of transcription factors. Protein kinase B (PKB)/Akt, a key mediator of PI3 kinase signal transduction, phosphorylated recombinant FKHR1 in vitro at threonine-24 and serine-253. Mutants FKHR1(T24A), FKHR1(S253A), and FKHR1(T24A/S253A) were resistant to both PKB/Akt-mediated phosphorylation and PI3 kinase-stimulated nuclear export.
  Evidence (PMID 21620960; Homo sapiens): Akt phosphorylates members of the foxo factors (forkhead family of transcription factors), leading to binding of 14-3-3 proteins and cytoplasmic localisation. In particular, akt phosphorylates foxo1 on thr24, ser256 and ser319. Foxo 3alfa and foxo4 are phosphorylated on equivalent sites. In addition, phosphorylation of afx by protein kinase b inhibits its transcriptional activity.
  Evidence (PMID 11237865; Homo sapiens): The transcription factor, forkhead in rhabdomyosarcoma (fkhr), is phosphorylated at three amino acid residues (thr-24, ser-256 and ser-319) by protein kinase b (pkb)alpha.Fkhr (forkhead in rhabdomyosarcoma), afx (all1 fused gene from chromosome x) and fkhrl1 (fkhr-like 1) are phosphorylated directly by pkb in cells, preventing them from stimulating gene transcription and leading to their exit from the nucleus
  Evidence (PMID 21798082; Homo sapiens): Akt inactivates protein degradation by phosphorylating and thus repressing the transcription factors of the foxo family, and stimulates protein synthesis via the mammalian target of rapamycin (mtor) and glycogen synthase kinase 3b (gsk3b).
- AKT (protein family: AKT1, AKT2, AKT3) down-regulates the activity of FOXO (protein family) by phosphorylation at Ser197 (APRRRAAsMDSSSKL), Thr32 (QSRPRSCtWPLQRPE), Ser253 (APRRRAVsMDNSNKY), Ser315 (DFRSRTNsNASTVSG), Ser262 (TFRPRSSsNASSVST).
  Evidence (PMID 10217147; Mus musculus, NIH-3T3-A14 cell): Here we show that protein kinase B phosphorylates AFX, a human orthologue of daf -16 (refs 5, 6, 9), both in vitro and in vivo.
  Evidence (PMID 19188143; Homo sapiens, breast cancer cell, prostate gland cancer cell, leukemia cell, glioblastoma cell): Akt-dependent phosphorylation of foxo3a (thr32, ser253, and ser315 for human foxo3) enhances foxo3a/14-3-3 Interaction and promotes foxo3a nuclear export to the cytoplasm, resulting in the repression of foxo3a transcriptional function
  Evidence (PMID 19188143; Homo sapiens, breast cancer cell, prostate gland cancer cell, leukemia cell, glioblastoma cell): Akt-dependent phosphorylation of foxo3a (thr32, ser253, and ser315 for human foxo3) enhances foxo3a/14?3?3 Interaction and promotes foxo3a nuclear export to the cytoplasm, resulting in the repression of foxo3a transcriptional function
  Evidence (PMID 18423396; Mus musculus, MEF cell): Akt1/PKBalpha was found to be the major regulator of phosphorylation and nuclear export of FoxO1, whose presence in the nucleus strongly attenuates adipocyte differentiation
- AKT (protein family: AKT1, AKT2, AKT3) destabilizes FOXO (protein family) by phosphorylation at Ser253 (APRRRAVsMDNSNKY), Thr32 (QSRPRSCtWPLQRPE), Ser315 (DFRSRTNsNASTVSG).
  Evidence (PMID 19951971; Homo sapiens): AKT phosphorylates FOXO3a at three conserved sites (Thr32, Ser253 and Ser315), therefore creating binding sites for the 14-3-3 chaperone proteins and leading to the active export of FOXO3a to the cytoplasm where it is targeted for proteasomal degradation.
  Evidence (PMID 21440011; Homo sapiens): Phosphorylation of FoxOs by Akt inhibits transcriptional functions of FoxOs and contributes to cell survival, growth and proliferation.The PI3K/Akt signaling regulates cell proliferation and survival in part by phosphorylating FoxOs to promote their interaction with 14-3-3 protein that results in nuclear exclusion and eventual ubiquitin proteasome pathway (UPP)-dependent degradation of FoxOs
- AKT1 (RAC-alpha serine/threonine-protein kinase) down-regulates the activity of FOXO (protein family) by phosphorylation at Ser197 (APRRRAAsMDSSSKL), Ser253 (APRRRAVsMDNSNKY), Thr32 (QSRPRSCtWPLQRPE), Ser262 (TFRPRSSsNASSVST), Ser315 (DFRSRTNsNASTVSG).
  Evidence (PMID 18423396; Mus musculus, MEF cell): Akt1/PKBalpha was found to be the major regulator of phosphorylation and nuclear export ofFoxO1, whose presence in the nucleus strongly attenuates adipocyte differentiation.
  Evidence (PMID 10217147; Mus musculus, NIH-3T3-A14 cell): Here we show that protein kinase B phosphorylates AFX, a human orthologue of daf -16 (refs 5, 6, 9), both in vitro and in vivo.
  Evidence (PMID 19188143; Homo sapiens, breast cancer cell, prostate gland cancer cell, leukemia cell, glioblastoma cell): Akt-dependent phosphorylation of foxo3a (thr32, ser253, and ser315 for human foxo3) enhances foxo3a/14?3?3 Interaction and promotes foxo3a nuclear export to the cytoplasm, resulting in the repression of foxo3a transcriptional function
  Evidence (PMID 19188143; Homo sapiens, breast cancer cell, prostate gland cancer cell, leukemia cell, glioblastoma cell): Akt-dependent phosphorylation of foxo3a (thr32, ser253, and ser315 for human foxo3) enhances foxo3a/14-3-3 Interaction and promotes foxo3a nuclear export to the cytoplasm, resulting in the repression of foxo3a transcriptional function
  Evidence (PMID 21798082; Homo sapiens, skeletal muscle): Akt inactivates protein degradation by phosphorylating and thus repressing the transcription factors of the foxo family, and stimulates protein synthesis via the mammalian target of rapamycin (mtor) and glycogen synthase kinase 3b (gsk3b).
- AKT1 (RAC-alpha serine/threonine-protein kinase) destabilizes FOXO (protein family) by phosphorylation at Thr32 (QSRPRSCtWPLQRPE), Ser315 (DFRSRTNsNASTVSG), Ser253 (APRRRAVsMDNSNKY).
  Evidence (PMID 19951971): AKT phosphorylates FOXO3a at three conserved sites (Thr32, Ser253 and Ser315), therefore creating binding sites for the 14-3-3 chaperone proteins and leading to the active export of FOXO3a to the cytoplasm where it is targeted for proteasomal degradation.
  Evidence (PMID 21440011; Homo sapiens): Phosphorylation of FoxOs by Akt inhibits transcriptional functions of FoxOs and contributes to cell survival, growth and proliferation.The PI3K/Akt signaling regulates cell proliferation and survival in part by phosphorylating FoxOs to promote their interaction with 14-3-3 protein that results in nuclear exclusion and eventual ubiquitin proteasome pathway (UPP)-dependent degradation of FoxOs
- AKT1 (RAC-alpha serine/threonine-protein kinase) down-regulates FOXO (protein family) by phosphorylation at Ser319 (TFRPRTSsNASTISG), Ser197 (APRRRAAsMDSSSKL), Ser256 (SPRRRAAsMDNNSKF), Thr32 (QSRPRSCtWPLPRPE), Ser262 (TFRPRSSsNASSVST), Thr24 (LPRPRSCtWPLPRPE).
  Evidence (PMID 11237865; Homo sapiens): The transcription factor, forkhead in rhabdomyosarcoma (fkhr), is phosphorylated at three amino acid residues (thr-24, ser-256 and ser-319) by protein kinase b (pkb)alpha.Fkhr (forkhead in rhabdomyosarcoma), afx (all1 fused gene from chromosome x) and fkhrl1 (fkhr-like 1) are phosphorylated directly by pkb in cells, preventing them from stimulating gene transcription and leading to their exit from the nucleus
  Evidence (PMID 18394876; Homo sapiens): The phosphorylation of the two remaining akt-dependent sites inhibits foxo6 transcriptional activity
  Evidence (PMID 16272144; Homo sapiens): Foxo4 transcription factor, also referred to afx, contains three putative phosphorylation motif sites for protein kinase b (pkb), thr32, ser197, and ser262, and it is proposed that phosphorylated foxo4 stays in the cytosol and is imported to the nucleus through dephosphorylation to induce target gene expression
  Evidence (PMID 21798082; Homo sapiens): Akt inactivates protein degradation by phosphorylating and thus repressing the transcription factors of the foxo family, and stimulates protein synthesis via the mammalian target of rapamycin (mtor) and glycogen synthase kinase 3b (gsk3b).
  Evidence (PMID 10377430; in vitro, CV-1 cell): Here we show that the activation of phosphatidylinositol 3 (PI3) kinase by extracellular growth factors induces phosphorylation, nuclear export, and transcriptional inactivation of FKHR1, a member of the FKHR subclass of the forkhead family of transcription factors. Protein kinase B (PKB)/Akt, a key mediator of PI3 kinase signal transduction, phosphorylated recombinant FKHR1 in vitro at threonine-24 and serine-253. Mutants FKHR1(T24A), FKHR1(S253A), and FKHR1(T24A/S253A) were resistant to both PKB/Akt-mediated phosphorylation and PI3 kinase-stimulated nuclear export.
  Evidence (PMID 21620960; Homo sapiens): Akt phosphorylates members of the foxo factors (forkhead family of transcription factors), leading to binding of 14-3-3 proteins and cytoplasmic localisation. In particular, akt phosphorylates foxo1 on thr24, ser256 and ser319. Foxo 3alfa and foxo4 are phosphorylated on equivalent sites. In addition, phosphorylation of afx by protein kinase b inhibits its transcriptional activity.
- AKT2 (RAC-beta serine/threonine-protein kinase) down-regulates the activity of FOXO (protein family) by phosphorylation at Thr32 (QSRPRSCtWPLPRPE), Ser315 (DFRSRTNsNASTVSG), Ser256 (SPRRRAAsMDNNSKF), Ser253 (APRRRAVsMDNSNKY), Thr24 (LPRPRSCtWPLPRPE), Thr32 (QSRPRSCtWPLQRPE).
  Evidence (PMID 16272144; Homo sapiens): FOXO4 transcription factor, also referred to AFX, contains three putative phosphorylation motif sites for protein kinase B (PKB), Thr32, Ser197, and Ser262, and it is proposed that phosphorylated FOXO4 stays in the cytosol and is imported to the nucleus through dephosphorylation to induce target gene expression.[...]These results indicate that phosphorylation at Thr32 and Ser197 is indispensable, whereas that at Ser262 is not critical, for regulation of the nuclear localization and transcriptional activity of FOXO4
  Evidence (PMID 11313479; Mus musculus, NIH-3T3 cell): Phosphorylation of AFX by PKB occurs in the nucleus. Phosphorylation of S193 reduces the rate of nuclear import. PKB-mediated phosphorylation of AFX, therefore, attenuates the import of the transcription factor, which shifts the localization of the protein from the nucleus to the cytoplasm and results in the inhibition of AFX transcriptional activity.
  Evidence (PMID 21620960; Homo sapiens): Akt phosphorylates members of the foxo factors (forkhead family of transcription factors), leading to binding of 14-3-3 proteins and cytoplasmic localisation. In particular, akt phosphorylates foxo1 on thr24, ser256 and ser319. Foxo 3alfa and foxo4 are phosphorylated on equivalent sites. In addition, phosphorylation of afx by protein kinase b inhibits its transcriptional activity.
  Evidence (PMID 19188143; Homo sapiens, breast cancer cell, prostate gland cancer cell, leukemia cell, glioblastoma cell): Akt-dependent phosphorylation of foxo3a (thr32, ser253, and ser315 for human foxo3) enhances foxo3a/14-3-3 Interaction and promotes foxo3a nuclear export to the cytoplasm, resulting in the repression of foxo3a transcriptional function akt phosphorylates members of the foxo factors (forkhead family of transcription factors), leading to binding of 14-3-3 proteins and cytoplasmic localisation. In particular, akt phosphorylates foxo1 on thr24, ser256 and ser319. Foxo 3alfa and foxo4 are phosphorylated on equivalent sites.
  Evidence (PMID 10377430; Homo sapiens): Our results demonstrate that pkb/akt directly phosphorylates fkhr1, a member of the closely related fkhr subclass of the forkhead family of transcription factors, on at least two residues (threonine-24 and serine-253). These results indicate that phosphorylation by pkbyakt negatively regulates fkhr1 by promoting export from the nucleus.
- AKT2 (RAC-beta serine/threonine-protein kinase) destabilizes FOXO (protein family) by phosphorylation at Ser315 (DFRSRTNsNASTVSG), Ser253 (APRRRAVsMDNSNKY), Thr32 (QSRPRSCtWPLQRPE).
  Evidence (PMID 19951971): AKT phosphorylates FOXO3a at three conserved sites (Thr32, Ser253 and Ser315), therefore creating binding sites for the 14-3-3 chaperone proteins and leading to the active export of FOXO3a to the cytoplasm where it is targeted for proteasomal degradation.
- AKT3 (RAC-gamma serine/threonine-protein kinase) down-regulates FOXO (protein family) by phosphorylation at Thr32 (QSRPRSCtWPLQRPE), Ser315 (DFRSRTNsNASTVSG), Ser253 (APRRRAVsMDNSNKY).
  Evidence (PMID 19188143; Homo sapiens, breast cancer cell, prostate gland cancer cell, leukemia cell, glioblastoma cell): Akt-dependent phosphorylation of foxo3a (thr32, ser253, and ser315 for human foxo3) enhances foxo3a/14?3?3 Interaction and promotes foxo3a nuclear export to the cytoplasm, resulting in the repression of foxo3a transcriptional function
- AKT3 (RAC-gamma serine/threonine-protein kinase) destabilizes FOXO (protein family) by phosphorylation at Ser253 (APRRRAVsMDNSNKY), Thr32 (QSRPRSCtWPLQRPE), Ser315 (DFRSRTNsNASTVSG).
  Evidence (PMID 19951971): AKT phosphorylates FOXO3a at three conserved sites (Thr32, Ser253 and Ser315), therefore creating binding sites for the 14-3-3 chaperone proteins and leading to the active export of FOXO3a to the cytoplasm where it is targeted for proteasomal degradation.
- CDK1 (Cyclin-dependent kinase 1) down-regulates FOXO (protein family) by phosphorylation at Ser249 (EGGKSGKsPRRRAAS).
  Evidence (PMID 18408765; Homo sapiens, prostate gland cancer cell): Overexpression of cdk1 inhibits the transcriptional activity of foxo1 in pca cells through s249 phosphorylation on foxo1.
- CDK2 (Cyclin-dependent kinase 2) down-regulates FOXO (protein family) by phosphorylation at Ser249 (EGGKSGKsPRRRAAS).
  Evidence (PMID 19188143; Homo sapiens, breast cancer cell, prostate gland cancer cell, leukemia cell, glioblastoma cell): Additionally, ck1, dyrk1a, and cdk2 also phosphorylate foxos at various sites to inhibit foxos activity
  Evidence (PMID 17038621; Homo sapiens): Cdk2 specifically phosphorylated foxo1 at serine-249 (ser249) in vitro and in vivo. Phosphorylation of ser249 resulted in cytoplasmic localization and inhibition of foxo1.
- CHUK (Inhibitor of nuclear factor kappa-B kinase subunit alpha) down-regulates FOXO (protein family) by phosphorylation at Ser644 (GLDFNFDsLISTQNV); acting in IKK-complex.
  Evidence (PMID 15084260; Homo sapiens, breast cancer cell): Ikappab kinase promotes tumorigenesis through inhibition of forkhead foxo3a. The tnf treatment of ht-29 cells increased ikk-dependent foxo3 ser644 phosphorylation.
- CSNK1A1 (Casein kinase I isoform alpha) down-regulates FOXO (protein family) by phosphorylation at Ser318 (SRTNSNAsTVSGRLS), Ser321 (NSNASTVsGRLSPIM).
  Evidence (PMID 19188143; Homo sapiens): Additionally, ck1, dyrk1a, and cdk2 also phosphorylate foxos at various sites to inhibit foxos activity.
  Evidence (PMID 20110348; Homo sapiens): Casein kinase (ck) 1 mediates the hierarchical phosphorylation of foxo3a at s318 and s321, which like foxo1 (rena et al., 2002 blue right-pointing triangle, 2004 blue right-pointing triangle), is probably to enhance its rate of nuclear export
- CSNK1G1 (Casein kinase I isoform gamma-1) down-regulates the activity of FOXO (protein family) by phosphorylation at Ser325 (SSNASTIsGRLSPIM), Ser322 (PRTSSNAsTISGRLS).
  Evidence (PMID 11980723; in vitro): Phosphorylation of Ser319 forms a consensus sequence for phosphorylation by CK1, allowing it to phosphorylate Ser322, which in turn primes the CK1-catalysed phosphorylation of Ser325   Multisite phosphorylation of the region containing Ser319, Ser322, Ser325 and Ser329 provides a signal for the nuclear exclusion of FKHR
- DYRK1A (Dual specificity tyrosine-phosphorylation-regulated kinase 1A) down-regulates the activity of FOXO (protein family) by phosphorylation at Ser330 (RLSPIMAsTELDEVQ), Ser329 (STISGRLsPIMTEQD).
  Evidence (PMID 19188143; Homo sapiens): Additionally, ck1, dyrk1a, and cdk2 also phosphorylate foxos at various sites to inhibit foxos activity phosphorylation of foxos by akt, ikk, erk, ck1, cdk2, and dyrk1a universally leads to foxo's inhibition.
  Evidence (PMID 11311120; Homo sapiens): The kinase dyrk1a phosphorylates the transcription factor fkhr at ser329 in vitro, a novel in vivo phosphorylation siteser(329) phosphorylation also decreases the ability of fkhr to stimulate gene transactivation and reduces the proportion of fkhr present in the nucleus
- DYRK1A (Dual specificity tyrosine-phosphorylation-regulated kinase 1A) down-regulates FOXO (protein family) by phosphorylation at Ser330 (RLSPIMAsTELDEVQ).
  Evidence (PMID 19188143; Homo sapiens): Additionally, ck1, dyrk1a, and cdk2 also phosphorylate foxos at various sites to inhibit foxos activity
  Evidence (PMID 19188143; Homo sapiens, breast cancer cell, prostate gland cancer cell, leukemia cell, glioblastoma cell): Additionally, ck1, dyrk1a, and cdk2 also phosphorylate foxos at various sites to inhibit foxos activity phosphorylation of foxos by akt, ikk, erk, ck1, cdk2, and dyrk1a universally leads to foxo's inhibition.
- ERK1/2 (protein family: MAPK3, MAPK1) destabilizes FOXO (protein family) by phosphorylation.
  Evidence (PMID 19282669; Homo sapiens; inferred from 70% family members): Phosphorylation of foxo3a by erk1/2 at residues ser 294, ser 344 and ser 425 increases foxo3amdm2 interaction and enhances foxo3a degradation via an mdm2-dependent ubiquitin-proteasome pathway
- Gbeta (protein family: GNB5, GNB3, GNB1, GNB2, GNB4) destabilizes FOXO (protein family) by phosphorylation.
  Evidence (PMID 19282669; Homo sapiens; inferred from 70% family members): Phosphorylation of foxo3a by erk1/2 at residues ser 294, ser 344 and ser 425 increases foxo3amdm2 interaction and enhances foxo3a degradation via an mdm2-dependent ubiquitin-proteasome pathway
- IKBKB (Inhibitor of nuclear factor kappa-B kinase subunit beta) down-regulates FOXO (protein family) by phosphorylation at Ser644 (GLDFNFDsLISTQNV).
  Evidence (PMID 19188143; Homo sapiens, breast cancer cell, prostate gland cancer cell, leukemia cell, glioblastoma cell): Ikkbeta phosphorylates foxo3a at ser644. Ikappab kinase (ikk) physically interacts with, phosphorylates, and inhibits foxo3a independent of akt and causes proteolysis of foxo3a via the ub-dependent proteasome pathway
  Evidence (PMID 15084260; Homo sapiens, breast cancer cell): Ikkbeta phosphorylates foxo3a at ser644. Ikappab kinase (ikk) physically interacts with, phosphorylates, and inhibits foxo3a independent of akt and causes proteolysis of foxo3a via the ub-dependent proteasome pathway
- IKBKE (Inhibitor of nuclear factor kappa-B kinase subunit epsilon) down-regulates FOXO (protein family) by phosphorylation at Ser644 (GLDFNFDsLISTQNV).
  Evidence (PMID 23691078; Homo sapiens, breast cancer cell, lung cancer cell): Ikbke phosphorylation and inhibition of foxo3a: a mechanism of ikbke oncogenic functionhere we report that ikbke regulates foxo3a through phosphorylation of foxo3a-ser644. The phosphorylation of foxo3a resulted in its degradation and nuclear-cytoplasmic translocation.
- IKK-complex (complex: IKBKB, CHUK, IKBKG) down-regulates FOXO (protein family) by phosphorylation at Ser644 (GLDFNFDsLISTQNV).
  Evidence (PMID 15084260; Homo sapiens, breast cancer cell): Ikappab kinase promotes tumorigenesis through inhibition of forkhead foxo3a. The tnf treatment of ht-29 cells increased ikk-dependent foxo3 ser644 phosphorylation.
- IKK-complex (complex: IKBKB, CHUK, IKBKG) destabilizes FOXO (protein family) by phosphorylation at Ser644 (GLDFNFDsLISTQNV).
  Evidence (PMID 19188143; Homo sapiens): Ikkbeta phosphorylates foxo3a at ser644. Ikappab kinase (ikk) physically interacts with, phosphorylates, and inhibits foxo3a independent of akt and causes proteolysis of foxo3a via the ub-dependent proteasome pathway
- MAPK1 (Mitogen-activated protein kinase 1) destabilizes FOXO (protein family) by phosphorylation at Ser425 (TKGSGLGsPTSSFNS), Ser294 (QLSKWPGsPTSRSSD), Ser344 (QDDDAPLsPMLYSSS).
  Evidence (PMID 18204439; Homo sapiens, HEK-293 cell): Here, we show that erk downregulates forkhead box o 3a (foxo3a) by directly interacting with and phosphorylating foxo3a at ser 294, ser 344 and ser 425, which consequently promotes cell proliferation and tumorigenesisMDM2 is required for ERk-mediated FOXO3a degradation.
- MAPK3 (Mitogen-activated protein kinase 3) destabilizes FOXO (protein family) by phosphorylation at Ser294 (QLSKWPGsPTSRSSD), Ser425 (TKGSGLGsPTSSFNS), Ser344 (QDDDAPLsPMLYSSS).
  Evidence (PMID 19282669; Homo sapiens): Phosphorylation of foxo3a by erk1/2 at residues ser 294, ser 344 and ser 425 increases foxo3amdm2 interaction and enhances foxo3a degradation via an mdm2-dependent ubiquitin-proteasome pathway
- PIM (protein family: PIM1, PIM3, PIM2) down-regulates FOXO (protein family) by phosphorylation.
  Evidence (PMID 18593906; Homo sapiens): Pim-mediated phosphorylation and inactivation of forkhead transcription factors, foxo1a and foxo3a, was involved in the transcriptional repression of the p27(kip1) gene.
- PIM1 (Serine/threonine-protein kinase pim-1) down-regulates FOXO (protein family) by phosphorylation at Ser253 (APRRRAVsMDNSNKY), Thr32 (QSRPRSCtWPLQRPE).
  Evidence (PMID 18593906; Homo sapiens): Pim-mediated phosphorylation and inactivation of forkhead transcription factors, foxo1a and foxo3a, was involved in the transcriptional repression of the p27(kip1) gene.
  Evidence (PMID 18593906; Homo sapiens): Pim1s expression induced the phosphorylation of foxo3a (fig. 5a and b) and inactivated its transcriptional activity (fig. 5c). A previous report showed that phosphorylation at t32, s253, and s315 residues in foxo3a induced 14-3-3 binding, nuclear export, and proteasomemediated degradation (42).
- PKN1 (Serine/threonine-protein kinase N1) down-regulates FOXO (protein family) by phosphorylation at Ser256 (SPRRRAAsMDNNSKF).
  Evidence (PMID 12560069; Homo sapiens, breast cancer cell): Furthermore, estrogen induced phosphorylation and perinuclear localization of the cell survival forkhead transcription factor fkhr in the cytoplasm in a pak1-dependent manner. In addition, pak1 directly interacted with fkhr and phosphorylated it. The noticed phosphorylation-dependent exclusion of fkhr from the nucleus impaired the ability of fkhr to activate its target fas ligand promoter containing the fkhr binding motif (fre) in cells treated with estrogen or expressing catalytically active pak1.
- SGK1 (Serine/threonine-protein kinase Sgk1) down-regulates the activity of FOXO (protein family) by phosphorylation at Ser315 (DFRSRTNsNASTVSG), Thr32 (QSRPRSCtWPLQRPE), Ser253 (APRRRAVsMDNSNKY).
  Evidence (PMID 11154281; Homo sapiens, HEK-293 cell): We show here that sgk1, like akt, promotes cell survival and that it does so in part by phosphorylating and inactivating fkhrl1. However, sgk and akt display differences with respect to the efficacy with which they phosphorylate the three regulatory sites on fkhrl1. While both kinases can phosphorylate thr-32, sgk displays a marked preference for ser-315 whereas akt favors ser-253.
  Evidence (PMID 11154281; Homo sapiens, HEK-293 cell): Protein kinase SGK mediates survival signals by phosphorylating the forkhead transcription factor FKHRL1 (FOXO3a) However, SGK and Akt display differences with respect to the efficacy with which they phosphorylate the three regulatory sites on FKHRL1. While both kinases can phosphorylate Thr-32, SGK displays a marked preference for Ser-315 whereas Akt favors Ser-253. These findings suggest that SGK and Akt may coordinately regulate the function of FKHRL1 by phosphorylating this transcription factor at distinct sites. The efficient phosphorylation of these three sites on FKHRL1 by SGK and Akt appears to be critical to the ability of growth factors to suppress FKHRL1-dependent transcription, thereby preventing FKHRL1 from inducing cell cycle arrest and apoptosis.
- SGK2 (Serine/threonine-protein kinase Sgk2) down-regulates the activity of FOXO (protein family) by phosphorylation at Thr32 (QSRPRSCtWPLQRPE), Ser253 (APRRRAVsMDNSNKY).
  Evidence (PMID 11154281; Homo sapiens, HEK-293 cell): Protein kinase SGK mediates survival signals by phosphorylating the forkhead transcription factor FKHRL1 (FOXO3a) However, SGK and Akt display differences with respect to the efficacy with which they phosphorylate the three regulatory sites on FKHRL1. While both kinases can phosphorylate Thr-32, SGK displays a marked preference for Ser-315 whereas Akt favors Ser-253. These findings suggest that SGK and Akt may coordinately regulate the function of FKHRL1 by phosphorylating this transcription factor at distinct sites. The efficient phosphorylation of these three sites on FKHRL1 by SGK and Akt appears to be critical to the ability of growth factors to suppress FKHRL1-dependent transcription, thereby preventing FKHRL1 from inducing cell cycle arrest and apoptosis.
- SGK3 (Serine/threonine-protein kinase Sgk3) down-regulates the activity of FOXO (protein family) by phosphorylation at Ser253 (APRRRAVsMDNSNKY).
  Evidence (PMID 11154281; Homo sapiens, HEK-293 cell): Protein kinase SGK mediates survival signals by phosphorylating the forkhead transcription factor FKHRL1 (FOXO3a) However, SGK and Akt display differences with respect to the efficacy with which they phosphorylate the three regulatory sites on FKHRL1. While both kinases can phosphorylate Thr-32, SGK displays a marked preference for Ser-315 whereas Akt favors Ser-253. These findings suggest that SGK and Akt may coordinately regulate the function of FKHRL1 by phosphorylating this transcription factor at distinct sites. The efficient phosphorylation of these three sites on FKHRL1 by SGK and Akt appears to be critical to the ability of growth factors to suppress FKHRL1-dependent transcription, thereby preventing FKHRL1 from inducing cell cycle arrest and apoptosis.
- AKT (protein family: AKT1, AKT2, AKT3) down-regulates FOXO (protein family) by relocalization.
  Evidence (PMID 18423396; Mus musculus, MEF cell): Akt1/PKBalpha was found to be the major regulator of phosphorylation and nuclear export of FoxO1, whose presence in the nucleus strongly attenuates adipocyte differentiation
- AKT1 (RAC-alpha serine/threonine-protein kinase) down-regulates FOXO (protein family) by relocalization.
  Evidence (PMID 18423396; Mus musculus, MEF cell): Akt1/PKBalpha was found to be the major regulator of phosphorylation and nuclear export ofFoxO1, whose presence in the nucleus strongly attenuates adipocyte differentiation.
- TSC22D3 (TSC22 domain family protein 3) down-regulates the activity of FOXO (protein family) by relocalization.
  Evidence (PMID 20018851; Homo sapiens, HL-60 cell; inferred from 70% of family members): GILZ inhibits FOXO1, FOXO3, and FOXO4 transcriptional activities measured with natural or synthetic FOXO-responsive promoters in HL-60 cells.
- PPARGC1A (Peroxisome proliferator-activated receptor gamma coactivator 1-alpha) represses the expression of FOXO (protein family) by transcriptional regulation (indirect).
  Evidence (PMID 20404331; Mus musculus, skeletal muscle): Capacity of PGC-1alpha and PGC-1beta to inhibit FoxO3 and NFkappaB actions and proteolysis helps explain how exercise prevents muscle atrophy.overexpression of PGC-1_ inhibits muscle wasting induced by denervation, starvation, and even caFoxO3 expression